Relations between molecules in a Homo sapiens pathway from PathBank.
The pairs below are inferred automatically from reactions and complexes. Any citations are for those, not for the pair itself.

ACER3 catalyses a step that precedes the step catalysed by KDSR, SPHK2.
ARSA catalyses a step that precedes the step catalysed by GALC [PMID 235289, 239890, 1352993, 1670590, 1678251, 2562955 and 11 more].
DEGS2 catalyses a step that precedes the step catalysed by ACER1, SGPP2, UGCG, UGT8.
ENPP7 catalyses a step that precedes the step catalysed by SGMS1 [PMID 17449912].
GLA catalyses a step that precedes the step catalysed by GALC [PMID 39940, 2717620, 3014515, 7504405, 7852280, 8281145 and 7 more].
SGMS1 catalyses a step that precedes the step catalysed by ENPP7 [PMID 17449912].
Each of PC(15:0/18:2(9Z,12Z)), Lecithin is consumed under control of SGMS1.
Digalactosylceramide is consumed under control of GAL3ST1 [PMID 9030544]; GLA.
Lecithin is consumed under control of SGMS1 [PMID 15271800].
UDP-D-glucose is consumed under control of B4GALT6, UGCG.
Each of Galactosylceramide (d18:1/18:0), Cerebroside is consumed under control of GAL3ST1, GALC, NEU3.
UDP-D-glucose is consumed under control of B4GALT6; UGCG [PMID 15271800].
Each of palmitoyl-CoA, L-serine is consumed under control of SPTLC1, SPTLC2.
Each of sphingosine, phosphate(3-), N-octadecanoylsphingosine 1-phosphate is consumed under control of PLPP1.
sphinganine is consumed under control of KDSR, SPHK2.
ADP is consumed under control of SGPP2, SPHK2.
sphinganine 1-phosphate is consumed under control of PLPP1, SGPL1, SGPP2.
sphingomyelin d18:1 is consumed under control of ENPP7 [PMID 9520418, 10823942, 12566438, 12885774, 15458386].
3'-phospho-5'-adenylyl sulfate is consumed under control of GAL3ST1.
N-acylsphinganine is consumed under control of ACER3, DEGS2.
sphingosine 1-phosphate is consumed under control of SGPL1 [PMID 14570870]; SGPP2; SPHK2 [PMID 12531554, 12815058, 16520486, 16584625, 16996023].
N-octadecanoylsphingosine is consumed under control of ACER1, CERK, SGMS1, SGPP2, UGCG, UGT8.
beta-D-glucosyl-N-octadecanoylsphingosine is consumed under control of B4GALT6, GBA1.
beta-D-galactosyl-(1->4)-beta-D-glucosyl-(1<->1)-N-octadecanoylsphingosine is consumed under control of GLB1.
Each of PC(15:0/18:2(9Z,12Z)), Lecithin is used to produce 3-O-beta-D-galactopyranosyl-sn-glycerol, sphingomyelin d18:1.
Digalactosylceramide is used to produce Cerebroside, Galactosylceramide (d18:1/18:0), adenosine 3',5'-bismonophosphate, alpha-D-galactose.
UDP-D-glucose is used to produce UDP, beta-D-galactosyl-(1->4)-beta-D-glucosyl-(1<->1)-N-octadecanoylsphingosine, beta-D-glucosyl-N-octadecanoylsphingosine.
Each of Galactosylceramide (d18:1/18:0), Cerebroside is used to produce N-octadecanoylsphingosine, adenosine 3',5'-bismonophosphate.
Each of palmitoyl-CoA, L-serine is used to produce 3-dehydrosphinganine.
sphingosine is used to produce sphingosine 1-phosphate [PMID 8413613, 10463951, 12531554, 16520486, 16584625, 16996023].
sphinganine is used to produce 3-dehydrosphinganine, sphinganine 1-phosphate.
ADP is used to produce ATP, sphinganine, sphingosine.
sphinganine 1-phosphate is used to produce ATP, O-phosphoethanolamine, hexadecanal, sphinganine.
sphingomyelin d18:1 is used to produce phosphocholine [PMID 16517606, 31495489]; N-octadecanoylsphingosine.
3'-phospho-5'-adenylyl sulfate is used to produce adenosine 3',5'-bismonophosphate.
phosphate(3-) is used to produce sphingosine 1-phosphate.
N-acylsphinganine is used to produce N-octadecanoylsphingosine, sphinganine.
sphingosine 1-phosphate is used to produce ATP, hexadecanal; sphingosine [PMID 12531554, 12815058, 16520486, 16584625, 16996023]; O-phosphoethanolamine [PMID 14570870].
N-octadecanoylsphingosine is used to produce 3-O-beta-D-galactopyranosyl-sn-glycerol, Cerebroside, Galactosylceramide (d18:1/18:0), N-octadecanoylsphingosine 1-phosphate, UDP, beta-D-glucosyl-N-octadecanoylsphingosine, sphingomyelin d18:1, sphingosine.
N-octadecanoylsphingosine 1-phosphate is used to produce N-octadecanoylsphingosine.
beta-D-glucosyl-N-octadecanoylsphingosine is used to produce D-glucopyranose, N-octadecanoylsphingosine, UDP, beta-D-galactosyl-(1->4)-beta-D-glucosyl-(1<->1)-N-octadecanoylsphingosine.
beta-D-galactosyl-(1->4)-beta-D-glucosyl-(1<->1)-N-octadecanoylsphingosine is used to produce beta-D-glucosyl-N-octadecanoylsphingosine.
ACER1 controls production of sphingosine.
ACER3 controls production of sphinganine.
ARSA controls production of Cerebroside, Galactosylceramide (d18:1/18:0); sulfate [PMID 235289, 239890, 1352993, 1670590, 1678251, 2562955 and 6 more].
B4GALT6 controls production of UDP, beta-D-galactosyl-(1->4)-beta-D-glucosyl-(1<->1)-N-octadecanoylsphingosine.
CERK controls production of N-octadecanoylsphingosine 1-phosphate.
Each of DEGS2, GALC controls production of N-octadecanoylsphingosine.
ENPP7 controls production of N-octadecanoylsphingosine, phosphocholine.
GAL3ST1 controls production of adenosine 3',5'-bismonophosphate.
GBA1 controls production of D-glucopyranose [PMID 11933202, 12667141, 15982918]; N-octadecanoylsphingosine.
GLA controls production of Cerebroside, Galactosylceramide (d18:1/18:0); alpha-D-galactose [PMID 39940, 3014515, 7504405, 8370580, 8804427, 12471562 and 2 more].
GLB1 controls production of beta-D-glucosyl-N-octadecanoylsphingosine.
Each of KDSR, SPTLC1, SPTLC2 controls production of 3-dehydrosphinganine.
PLPP1 controls production of N-octadecanoylsphingosine, sphinganine, sphingosine 1-phosphate.
SGMS1 controls production of 3-O-beta-D-galactopyranosyl-sn-glycerol, sphingomyelin d18:1.
SGPL1 controls production of O-phosphoethanolamine, hexadecanal [PMID 11018465, 14570870, 18558101, 30090628, 30635364].
SGPP2 controls production of ATP, N-octadecanoylsphingosine 1-phosphate, sphinganine, sphingosine.
SPHK2 controls production of ATP, sphinganine 1-phosphate; sphingosine [PMID 12531554, 12815058, 16520486, 16584625, 16996023].
UGCG controls production of UDP, beta-D-glucosyl-N-octadecanoylsphingosine.
UGT8 controls production of Cerebroside, Galactosylceramide (d18:1/18:0).
Each of PC(15:0/18:2(9Z,12Z)), Lecithin reacts with N-octadecanoylsphingosine.
Each of Digalactosylceramide, Galactosylceramide (d18:1/18:0), Cerebroside reacts with 3'-phospho-5'-adenylyl sulfate.
UDP-D-glucose reacts with N-octadecanoylsphingosine, beta-D-glucosyl-N-octadecanoylsphingosine.
palmitoyl-CoA reacts with L-serine.
sphingosine reacts with phosphate(3-).
ADP reacts with sphinganine 1-phosphate, sphingosine 1-phosphate.
Found in complexes with one another: SPTLC1, SPTLC2 [PMID 14681455, 17023427, 17331073, 19416851, 33558761].

Genes (23): ACER1, ACER3, ARSA, B4GALT6, CERK, DEGS2, ENPP7, GAL3ST1, GALC, GBA1, GLA, GLB1, KDSR, NEU3, PLPP1, SGMS1, SGPL1, SGPP2, SPHK2, SPTLC1, SPTLC2, UGCG, UGT8
Small molecules (32): 3'-phospho-5'-adenylyl sulfate; 3-O-beta-D-galactopyranosyl-sn-glycerol; 3-dehydrosphinganine; ADP; ATP; Cerebroside; D-glucopyranose; Digalactosylceramide; Galactosylceramide (d18:1/18:0); L-serine; Lecithin; N-acylsphinganine; N-octadecanoylsphingosine; N-octadecanoylsphingosine 1-phosphate; O-phosphoethanolamine; PC(15:0/18:2(9Z,12Z)); UDP; UDP-D-glucose; adenosine 3',5'-bismonophosphate; alpha-D-galactose; beta-D-galactosyl-(1->4)-beta-D-glucosyl-(1<->1)-N-octadecanoylsphingosine; beta-D-glucosyl-N-octadecanoylsphingosine; hexadecanal; palmitoyl-CoA; phosphate(3-); phosphocholine; sphinganine; sphinganine 1-phosphate; sphingomyelin d18:1; sphingosine; sphingosine 1-phosphate; sulfate

Pathway: Sphingolipid Metabolism